MNXR120631: o-aminophenol oxidase

Reaction: 4 3-hydroxy-4-methyl-anthranilate pentapeptide lactone + 3 O2 = 2 actinomycin D + 6 H2O
Mass and charge balanced.
Compounds:
- 3-hydroxy-4-methyl-anthranilate pentapeptide lactone (MNXM164228; metacycM:CPD-18437), C31H46N6O8, charge 0, SMILES CC1=CC=C(C(=O)N[C@@H]2C(=O)N[C@H](C(C)C)C(=O)N3CCC[C@H]3C(=O)N(C)CC(=O)N(C)[C@@H](C(C)C)C(=O)O[C@@H]2C)C(N)=C1O
- O2 (MNXM735438; chebi:15379), O2, charge 0, SMILES O=O
- actinomycin D (MNXM735471; chebi:27666), C62H86N12O16, charge 0, SMILES CC1=CC=C(C(=O)N[C@@H]2C(=O)N[C@H](C(C)C)C(=O)N3CCC[C@H]3C(=O)N(C)CC(=O)N(C)[C@@H](C(C)C)C(=O)O[C@@H]2C)C2=C1OC1=C(C)C(=O)C(N)=C(C(=O)N[C@@H]3C(=O)N[C@H](C(C)C)C(=O)N4CCC[C@H]4C(=O)N(C)CC(=O)N(C)[C@@H](C(C)C)C(=O)O[C@@H]3C)C1=N2
- H2O (WATER; mnx:WATER), H2O, charge 0, SMILES [H]O[H]
EC numbers: 1.10.3.4 (o-aminophenol oxidase)

The same reaction in each source database:
- MetaCyc RXN-17067: 4 3-hydroxy-4-methyl-anthranilate pentapeptide lactone + 3 dioxygen => 2 actinomycin D + 6 H2O
- ModelSEED rxn41441: 3 O2 + 4 3-hydroxy-4-methyl-anthranilate pentapeptide lactone = 6 H2O + 2 Dactinomycin
